UBA7: innate immunity interactions
Curated in InnateDB. Organism: Homo sapiens.

- UBA7 interacts with ISG15 (physical association). affinity chromatography technology, PMID 16884686; affinity chromatography technology, PMID 14976209; affinity chromatography technology, PMID 16009940; affinity chromatography technology, PMID 22693631; unspecified method, epithelial cell, cervical cancer cell line, PMID 16009940